Enzyme: CDC28 (part 2 of 2)
Species: Saccharomyces cerevisiae
Database: iPTMnet
Note: the organism is that of the substrates

Substrates (phosphorylation sites), continued:
- NOB1 (rRNA-binding endoribonuclease): S367 (PhosphoGRID); PMID 19779198
- LTE1 (mitotic regulator LTE1): S212 (PhosphoGRID); T614 (PhosphoGRID); PMID 19779198
- TGL4: S756 (PhosphoGRID); S890 (PhosphoGRID); T675 (PhosphoGRID); PMID 18407956, 19779198, 17287358, 19150427
- NCL1: T426 (PhosphoGRID); PMID 18407956, 19779198, 21177495
- GYL1: T17 (PhosphoGRID); PMID 17330950, 18407956, 19779198
- VTC5: S238 (PhosphoGRID); PMID 17563356, 19779198, 20702584
- NUP53: S101 (PhosphoGRID); S206 (PhosphoGRID); PMID 17330950, 17461799, 17563356, 18407956, 19779198
- ALY1: S573 (PhosphoGRID); PMID 19684113, 19779198, 20489023, 21177495
- SWI6: S160 (PhosphoGRID); S160 (UniProt); PMID 14993267, 14998990, 17287358, 17563356, 19795423, 19823750, 8590795
- BBC1: S103 (PhosphoGRID); PMID 17287358, 17330950, 17563356, 18407956, 19779198, 19795423, 19823750, 20702584, 21126336, 21177495
- YDR239C: S63 (PhosphoGRID); PMID 17563356, 18407956, 19779198, 21177495
- PUP2: S56 (PhosphoGRID); PMID 15665377, 17330950, 17563356, 18407956, 19779198, 20486117, 20702584
- CBK1: T109 (PhosphoGRID); T93 (PhosphoGRID); PMID 18407956, 19779198
- SAC3: S600 (PhosphoGRID); S866 (PhosphoGRID); PMID 17330950, 18407956, 19779198, 19795423, 19823750
- ABP1: S169 (PhosphoGRID); S183 (PhosphoGRID); S313 (PhosphoGRID); T165 (PhosphoGRID); T181 (PhosphoGRID); PMID 11875433, 15665377, 17287358, 17330950, 17563356, 18407956, 19684113, 19779198, 19795423, 19823750, 20702584, 21177495 and 1 more
- TFG2 (transcription factor IIF subunit TFG2): S28 (PhosphoGRID); PMID 17287358, 18407956, 19779198, 19795423, 19823750
- STP4: S193 (PhosphoGRID); PMID 19779198, 21177495
- SIN3: S316 (PhosphoGRID); T304 (PhosphoGRID); PMID 11875433, 17330950, 18407956, 19779198, 20702584, 21177495
- CHS2: S100 (PhosphoGRID); S133 (PhosphoGRID); S60 (PhosphoGRID); S86 (PhosphoGRID); PMID 19779198, 20702584, 21177495, 17563356, 18407956, 19684113, 11875433
- MSA2: S147 (PhosphoGRID); S157 (PhosphoGRID); PMID 19684113, 19779198, 21177495
- CDC3: S503 (PhosphoGRID); S509 (PhosphoGRID); PMID 12429908, 15665377, 19684113, 19779198, 19795423, 19823750, 20702584, 21177495, 17330950, 18407956, 20489023
- MSL5: S376 (PhosphoGRID); S378 (PhosphoGRID); PMID 17563356, 18407956, 19684113, 19779198, 21177495
- RLF2: S515 (PhosphoGRID); PMID 17563356, 19779198, 21177495
- ULP1: S21 (PhosphoGRID); S25 (PhosphoGRID); PMID 17330950, 18407956, 19779198
- ATG45: S107 (PhosphoGRID); PMID 19779198
- FPK1: S137 (PhosphoGRID); S140 (PhosphoGRID); S144 (PhosphoGRID); S175 (PhosphoGRID); S198 (PhosphoGRID); S339 (PhosphoGRID); T201 (PhosphoGRID); PMID 19779198, 18407956, 19684113, 21177495, 17563356
- ASM4: S464 (PhosphoGRID); PMID 19779198
- POM34: T221 (PhosphoGRID); T273 (PhosphoGRID); PMID 19779198, 17330950
- ROM2: S171 (PhosphoGRID); T216 (PhosphoGRID); PMID 19779198
- SIC1: S191 (PhosphoGRID); S69 (PhosphoGRID); S80 (PhosphoGRID); T173 (PhosphoGRID); T2 (PhosphoGRID); PMID 11734846, 19684113, 19795423, 19823750, 21177495, 9334303, 20399186, 15665377, 9346239, 21126336
- CDC13: S336 (PhosphoGRID); T308 (PhosphoGRID); PMID 17287358, 19135888, 19359360, 19779198, 20702584, 17563356, 18407956
- MMR1: S37 (PhosphoGRID); PMID 15665377, 19779198, 21177495
- KAR3 (Kar3p): S21 (PhosphoGRID); T7 (PhosphoGRID); PMID 18407956, 19779198, 21177495, 19520826
- LAM5: S103 (PhosphoGRID); S149 (PhosphoGRID); T110 (PhosphoGRID); PMID 19779198, 17330950, 18407956, 19684113
- GIS1: S425 (PhosphoGRID); S696 (PhosphoGRID); PMID 18407956, 19779198, 20702584, 21177495, 17330950, 17563356
- SEC31: S836 (PhosphoGRID); S980 (PhosphoGRID); PMID 15665377, 18407956, 19779198, 19795423, 19823750, 11875433, 20702584, 21177495
- BUG1: T277 (PhosphoGRID); PMID 19779198
- TSL1: S135 (PhosphoGRID); S147 (PhosphoGRID); S161 (PhosphoGRID); S77 (PhosphoGRID); PMID 18407956, 19779198, 21126336, 21177495, 17563356, 20702584, 15665377, 11875433
- SIR4: S342 (PhosphoGRID); S389 (PhosphoGRID); T514 (PhosphoGRID); PMID 18407956, 19779198, 19520826
- TFA2: S97 (PhosphoGRID); PMID 19779198, 19795423, 19823750, 20702584, 21177495
- BNI4: T410 (PhosphoGRID); PMID 19779198
- LRS4: S146 (PhosphoGRID); S230 (PhosphoGRID); PMID 18407956, 19779198, 17563356, 20702584
- NTE1: S645 (PhosphoGRID); PMID 19779198
- STN1: S250 (RLIMS-P); T223 (RLIMS-P); PMID 24164896
- LYS20: T396 (PhosphoGRID); PMID 15665377, 17287358, 17330950, 17563356, 18407956, 19684113, 19779198, 19795423, 19823750, 20702584, 21177495
- STB1: S72 (PhosphoGRID); S89 (PhosphoGRID); T99 (PhosphoGRID); PMID 19779198, 19795423, 19823750, 18407956, 21177495, 15665377, 17287358, 17563356, 20702584
- WHI5: S154 (PhosphoGRID); S156 (PhosphoGRID); S161 (PhosphoGRID); S59 (PhosphoGRID); S62 (PhosphoGRID); S88 (PhosphoGRID); T57 (PhosphoGRID); T5 (PhosphoGRID); PMID 15210110, 18407956, 19172996, 19684113, 19779198, 21177495, 17563356, 15665377, 19795423, 19823750, 21126336, 19520826
- ZIP1: S763 (PhosphoGRID); S783 (PhosphoGRID); S828 (PhosphoGRID); S89 (PhosphoGRID); PMID 20825495
- ELM1 (serine/threonine protein kinase ELM1): T551 (PhosphoGRID); PMID 18231587
- EXO84: S31 (PhosphoGRID); T28 (PhosphoGRID); PMID 17563356, 19779198
- CDC6: S354 (PhosphoGRID); S372 (PhosphoGRID); S43 (PhosphoGRID); T135 (PhosphoGRID); T23 (PhosphoGRID); T368 (PhosphoGRID); T370 (PhosphoGRID); T371 (PhosphoGRID); T39 (PhosphoGRID); T7 (PhosphoGRID); PMID 10734126, 17267692, 10512865, 11532947, 17130241, 19779198, 11572976
- ALR1 (Mg(2+) transporter ALR1): S188 (PhosphoGRID); T143 (PhosphoGRID); PMID 19779198
- NUP1: S161 (PhosphoGRID); S767 (PhosphoGRID); T344 (PhosphoGRID); PMID 17330950, 19779198, 19795423, 19823750, 20702586, 18407956
- USA1: S376 (PhosphoGRID); PMID 11875433, 17330950, 18407956, 19684113, 19779198, 20702584
- TCB3: S1373 (PhosphoGRID); T1350 (PhosphoGRID); PMID 19779198, 11875433, 15665377, 17330950, 17563356, 17761666, 18407956, 19684113, 20702584, 21177495
- DPB2: S141 (PhosphoGRID); S141 (UniProt); PMID 14747467
- YSC84: S311 (PhosphoGRID); PMID 18407956, 19779198, 20702584
- SEG2: S980 (PhosphoGRID); PMID 19779198
- EPO1: S586 (PhosphoGRID); PMID 19779198
- SPT2 (Spt2p): S173 (PhosphoGRID); PMID 17563356, 18407956, 19779198, 19795423, 19823750, 21177495
- RIM15: S1565 (PhosphoGRID); PMID 19779198
- SPC105: T356 (PhosphoGRID); PMID 17330950, 18407956, 19779198, 19795423, 19823750
- SPA2: S1080 (PhosphoGRID); S1087 (PhosphoGRID); S254 (PhosphoGRID); S274 (PhosphoGRID); S585 (PhosphoGRID); S599 (PhosphoGRID); S646 (PhosphoGRID); S883 (PhosphoGRID); S910 (PhosphoGRID); S937 (PhosphoGRID); S961 (PhosphoGRID); S979 (PhosphoGRID); PMID 15665377, 17563356, 19779198, 19795423, 19823750, 17287358, 17330950, 18407956, 20702584, 21126336, 21177495, 19684113
- RAV1: S1211 (PhosphoGRID); PMID 19779198
- NDD1: T319 (PhosphoGRID); T319 (UniProt); PMID 12865300
- MSA1: S54 (PhosphoGRID); PMID 19520826, 19684113
- LYS21: T410 (PhosphoGRID); PMID 17287358, 17330950, 17563356, 18407956, 19779198, 19795423, 19823750, 20702584, 21177495
- CLN2: S396 (PhosphoGRID); S427 (PhosphoGRID); PMID 8599119, 8756727
- BOI1: S405 (PhosphoGRID); S412 (PhosphoGRID); S540 (PhosphoGRID); PMID 19779198, 21177495
- BUD3: S1515 (PhosphoGRID); S1549 (PhosphoGRID); T1440 (PhosphoGRID); PMID 18407956, 19779198, 20702584
- YPL150W: S456 (PhosphoGRID); PMID 17287358, 19684113, 19779198, 20702584, 21177495
- VIP1: S1107 (PhosphoGRID); PMID 15665377, 18407956, 19779198, 19795423, 19823750, 20489023, 20702584, 21177495
- BUD8: S413 (PhosphoGRID); T411 (PhosphoGRID); PMID 19779198
- YGR237C: S117 (PhosphoGRID); PMID 19684113, 19779198, 21177495
- SKO1: S94 (PhosphoGRID); PMID 17563356, 18407956, 19779198
- TOS4: S98 (PhosphoGRID); PMID 17287358, 17563356, 19779198
- SWI4: S806 (PhosphoGRID); T20 (PhosphoGRID); PMID 15665377, 18407956, 19779198, 20702584, 21126336, 19795423, 19823750
- EDE1: T238 (PhosphoGRID); PMID 17330950, 18407956, 19779198
- KIN2: S24 (PhosphoGRID); S609 (PhosphoGRID); S643 (PhosphoGRID); PMID 18407956, 19779198, 20489023, 17330950, 17563356, 19795423, 19823750, 20702584, 21177495
- GFD1: S106 (PhosphoGRID); S111 (PhosphoGRID); PMID 17330950, 18407956, 19779198, 20702584, 21177495, 19795423, 19823750
- GIC2: S337 (PhosphoGRID); PMID 15665377, 17563356, 18407956, 19779198
- FAR1 (cyclin-dependent protein serine/threonine kinase inhibiting protein FAR1): S26 (PhosphoGRID); S87 (PhosphoGRID); S8 (PhosphoGRID); T15 (PhosphoGRID); PMID 19520826, 17330950, 9367986, 9632750, 19779198, 19795423, 19823750
- MCM4: S69 (PhosphoGRID); PMID 15665377, 18407956, 19684113, 19779198, 21070963, 21177495
- ESC1 (Esc1p): S1145 (PhosphoGRID); PMID 15665377, 19779198, 20702584
- FAB1: T183 (PhosphoGRID); PMID 19779198
- SAK1: S36 (PhosphoGRID); S966 (PhosphoGRID); PMID 19779198, 19795423, 19823750, 20702584
- TAF4: S36 (PhosphoGRID); S49 (PhosphoGRID); PMID 17287358, 17330950, 18407956, 19779198, 19795423, 19823750, 21177495
- HXT1 (hexose transporter HXT1): T31 (PhosphoGRID); PMID 19684113, 19779198, 19795423, 19823750
- MOB1 (Mob1p): S36 (PhosphoGRID); S80 (PhosphoGRID); PMID 15665377, 17330950, 18407956, 19684113, 19779198, 19795423, 19823750, 20489023, 20702584, 21177495, 11875433, 17563356 and 1 more
- MIH1: S27 (PhosphoGRID); PMID 19779198
- NVJ2: S676 (PhosphoGRID); PMID 15665377, 17330950, 17563356, 18407956, 19779198
- ACE2: S253 (PhosphoGRID); S303 (PhosphoGRID); S385 (PhosphoGRID); S392 (PhosphoGRID); S428 (PhosphoGRID); S483 (PhosphoGRID); S564 (PhosphoGRID); S80 (PhosphoGRID); T259 (PhosphoGRID); T486 (PhosphoGRID); T501 (PhosphoGRID); PMID 19684113, 19779198, 19795423, 19823750, 20702584, 21177495, 17287358, 15665377, 17330950, 20489023
- GAC1: S66 (PhosphoGRID); PMID 19779198
- HST3: T380 (RLIMS-P); T384 (RLIMS-P); PMID 24648511
- SIS2: S47 (PhosphoGRID); S56 (PhosphoGRID); PMID 17330950, 17563356, 18407956, 19779198, 20702584, 21177495, 15665377, 19684113, 19795423, 19823750, 20489023
- KIC1 (putative serine/threonine protein kinase KIC1): S735 (PhosphoGRID); PMID 19779198, 20702584
- RTS1 (protein phosphatase 2A regulatory subunit RTS1): T242 (PhosphoGRID); PMID 17330950, 18407956, 19779198, 21126336
- EGH1: T594 (PhosphoGRID); T596 (PhosphoGRID); PMID 19779198
- SLM2: S649 (PhosphoGRID); PMID 17330950, 18407956, 19779198, 20702584
- PSP2: S340 (PhosphoGRID); PMID 17330950, 18407956, 19779198, 20702584, 21126336, 21177495
- VHS2: S301 (PhosphoGRID); PMID 18407956, 19779198, 20702584, 21126336
- AVO2: S315 (PhosphoGRID); PMID 19779198
- SSK1: S195 (PhosphoGRID); S673 (PhosphoGRID); PMID 18407956, 19779198, 21177495, 17287358, 17330950, 19795423, 19823750
- FIN1: S117 (PhosphoGRID); S148 (PhosphoGRID); S36 (PhosphoGRID); S54 (PhosphoGRID); S74 (PhosphoGRID); T68 (PhosphoGRID); PMID 17173039, 17563356, 19948764, 20489023, 17287358, 19795423, 19823750, 19779198, 20702584, 18407956, 21177495
- SGT1: S171 (PhosphoGRID); PMID 17330950, 18407956, 19779198, 19795423, 19823750, 20702584
- INP53: S986 (PhosphoGRID); T988 (PhosphoGRID); PMID 17563356, 19779198, 19795423, 19823750, 20489023, 20702584, 21126336, 21177495, 18407956
- CSR2: S963 (PhosphoGRID); PMID 19779198
- ISW1: T694 (PhosphoGRID); PMID 17563356, 18407956, 19779198, 19795423, 19823750
- KKQ8: S21 (PhosphoGRID); PMID 15665377, 19779198, 20702584
- SEC7 (Arf family guanine nucleotide exchange factor SEC7): T1240 (PhosphoGRID); PMID 17330950, 19779198, 21126336
- MIF2: T355 (PhosphoGRID); PMID 7628703
- MSC3: S46 (PhosphoGRID); PMID 19779198
- ECM21: S1030 (PhosphoGRID); S33 (PhosphoGRID); T1028 (PhosphoGRID); PMID 18407956, 19684113, 19779198, 19795423, 19823750, 21177495
- RED1: S469 (PhosphoGRID); S550 (PhosphoGRID); S631 (PhosphoGRID); S723 (PhosphoGRID); T395 (PhosphoGRID); T417 (PhosphoGRID); T698 (PhosphoGRID); PMID 21173162
- ASH1: S253 (PhosphoGRID); S294 (PhosphoGRID); S452 (PhosphoGRID); S455 (PhosphoGRID); T286 (PhosphoGRID); T290 (PhosphoGRID); T450 (PhosphoGRID); PMID 19779198, 21098119, 17563356, 19684113, 21177495
- SHP1: S315 (PhosphoGRID); S322 (PhosphoGRID); PMID 15665377, 17330950, 17563356, 18407956, 19684113, 19779198, 19795423, 19823750, 20489023, 20702584, 21126336, 21177495
- SOK1: S191 (PhosphoGRID); S193 (PhosphoGRID); PMID 18407956, 19779198, 20702584, 19795423, 19823750
- YOX1: T324 (PhosphoGRID); PMID 19779198
- RSC2: S682 (PhosphoGRID); T243 (PhosphoGRID); PMID 15665377, 17330950, 18407956, 19684113, 19779198, 20702584, 21126336, 21177495
- SPC29: S59 (PhosphoGRID); PMID 17287358, 19779198, 20702584, 21177495
- NUP159: S735 (PhosphoGRID); S854 (PhosphoGRID); PMID 15665377, 17330950, 18407956, 19779198, 19795423, 19823750
- ORC1: S304 (PhosphoGRID); PMID 19520826
- SIR3: T454 (PhosphoGRID); PMID 19779198, 20702584
- XBP1: S146 (PhosphoGRID); S271 (PhosphoGRID); S551 (PhosphoGRID); S146 (RLIMS-P); S271 (RLIMS-P); S551 (RLIMS-P); PMID 21467995
- SRC1: S80 (PhosphoGRID); S85 (PhosphoGRID); T241 (PhosphoGRID); T291 (PhosphoGRID); PMID 17330950, 17563356, 19779198, 20702584, 19795423, 19823750
- DOT6: S487 (PhosphoGRID); S491 (PhosphoGRID); PMID 17330950, 19684113, 19779198, 20702584, 21177495, 18407956
- RGC1: S969 (PhosphoGRID); S975 (PhosphoGRID); PMID 19779198, 18407956, 20489023
- CAF120: S510 (PhosphoGRID); S518 (PhosphoGRID); S556 (PhosphoGRID); S871 (PhosphoGRID); T577 (PhosphoGRID); PMID 17287358, 19779198, 19795423, 19823750, 20702584
- SLA1: S437 (PhosphoGRID); PMID 17563356, 18407956, 19684113, 19779198, 20702584, 21177495
- INP52: S1005 (PhosphoGRID); S1016 (PhosphoGRID); PMID 15665377, 17330950, 19684113, 19779198, 19795423, 19823750, 21177495
- RPH1 (Rph1p): S430 (PhosphoGRID); S561 (PhosphoGRID); S575 (PhosphoGRID); PMID 18407956, 19684113, 19779198, 21177495, 17330950, 19795423, 19823750
- ACM1: S102 (PhosphoGRID); S126 (PhosphoGRID); S155 (PhosphoGRID); S166 (PhosphoGRID); S202 (PhosphoGRID); S31 (PhosphoGRID); S37 (PhosphoGRID); S48 (PhosphoGRID); T161 (PhosphoGRID); T173 (PhosphoGRID); PMID 18287090, 18407956, 21126336, 15665377, 17287358, 19779198, 19520826, 21177495, 17563356, 19795423, 19823750, 20702584
- PSO2 (DNA cross-link repair protein PSO2): S193 (PhosphoGRID); PMID 18407956, 19779198
- CDC19: T407 (PhosphoGRID); PMID 18407956, 19779198
- PBP1: S436 (PhosphoGRID); PMID 17330950, 18407956, 19823750, 20702584, 21177495
- SMC4: S113 (PhosphoGRID); S117 (PhosphoGRID); S128 (PhosphoGRID); PMID 19779198, 21177495
- CDC60: T142 (PhosphoGRID); PMID 19779198, 19795423, 19823750
- MBR1 (Mbr1p): S69 (PhosphoGRID); PMID 19779198
- OCA5: S6 (PhosphoGRID); PMID 19779198
- SFI1: S801 (PhosphoGRID); PMID 19520826
- BCY1: S89 (PhosphoGRID); PMID 19779198
- ISW2: T1079 (PhosphoGRID); PMID 17330950, 17563356, 18407956, 19779198, 20702584, 21126336
- SRS2: S698 (PhosphoGRID); S879 (PhosphoGRID); S893 (PhosphoGRID); S938 (PhosphoGRID); S950 (PhosphoGRID); S965 (PhosphoGRID); T604 (PhosphoGRID); PMID 15964827, 20195513, 20713444, 19520826, 17287358
- SDS24: S458 (PhosphoGRID); PMID 17330950, 17563356, 18407956, 19779198, 20702584
- ASK1: S216 (PhosphoGRID); S250 (PhosphoGRID); S250 (UniProt); PMID 12695666, 12408861, 19795423, 19823750
- GIP2 (Gip2p): S213 (PhosphoGRID); PMID 19779198
- GAL4: S703 (PhosphoGRID); PMID 19779198
- ORC2 (origin recognition complex subunit 2): S16 (PhosphoGRID); S188 (PhosphoGRID); S206 (PhosphoGRID); T174 (PhosphoGRID); T217 (PhosphoGRID); T24 (PhosphoGRID); T70 (PhosphoGRID); PMID 19795423, 19823750, 21289063, 17563356, 18407956, 19068484, 19779198, 20702584, 21177495
- STE20 (mitogen-activated protein kinase kinase kinase kinase STE20): S206 (PhosphoGRID); S502 (PhosphoGRID); S517 (PhosphoGRID); S547 (PhosphoGRID); S562 (PhosphoGRID); T203 (PhosphoGRID); T512 (PhosphoGRID); PMID 17330950, 21177495, 10359756, 18407956, 19779198, 19795423, 19823750, 20489023, 20702584, 17287358, 17563356
- SUM1: S379 (PhosphoGRID); S738 (PhosphoGRID); PMID 17563356, 18407956, 19684113, 19779198, 20702584
- CUE5: T364 (PhosphoGRID); T367 (PhosphoGRID); T369 (PhosphoGRID); PMID 11875433, 17563356, 18407956, 19684113, 19779198, 19795423, 19823750, 21177495
- YMR196W: S1081 (PhosphoGRID); PMID 18407956, 19779198
- PHO84: S579 (PhosphoGRID); PMID 17330950, 18407956, 19779198
- LIF1: S261 (PhosphoGRID); PMID 17563356, 19779198, 20489023
- SLD2: S100 (PhosphoGRID); S128 (PhosphoGRID); S172 (PhosphoGRID); S208 (PhosphoGRID); T168 (PhosphoGRID); T241 (PhosphoGRID); T84 (PhosphoGRID); T84 (UniProt); PMID 11807498, 21177495, 16619031, 17167417
- BAP2: S16 (PhosphoGRID); PMID 17563356, 18407956, 19779198, 20702584
- ALY2: S176 (PhosphoGRID); S213 (PhosphoGRID); PMID 19779198, 15665377, 18407956, 19684113, 20702584, 21177495
- YLL032C: S762 (PhosphoGRID); PMID 17287358, 18407956, 19684113, 19779198, 20702584, 21177495
- IQG1: S268 (PhosphoGRID); S317 (PhosphoGRID); S354 (PhosphoGRID); S365 (PhosphoGRID); S401 (PhosphoGRID); S49 (PhosphoGRID); T315 (PhosphoGRID); PMID 19779198, 17563356, 18407956
- PIG1: S645 (PhosphoGRID); PMID 19779198
- CDC7: S83 (PhosphoGRID); PMID 8382976
- MIG1: S264 (PhosphoGRID); PMID 19684113, 19779198, 21177495
- MLO50: S80 (PhosphoGRID); PMID 19779198
- SEC16: S1515 (PhosphoGRID); S607 (PhosphoGRID); PMID 15665377, 17330950, 18407956, 19684113, 19779198, 20702584, 21177495, 17563356, 19795423, 19823750
- SAC7: S16 (PhosphoGRID); S46 (PhosphoGRID); PMID 19779198, 20702584, 21177495, 17287358, 17330950
